Caption: Biosynthesis of OXT-A. (a) Proposed biosynthetic pathway for OXT-A. (b) Possible mechanisms of OxsB catalysis. Cobalamin has been proposed to serve as the electron acceptor for the oxidative radical quenching step (mechanism A). Alternatively, cobalamin may react with the radical intermediate to facilitate cyclization (mechanism B).
Paper: C–C bond forming radical SAM enzymes involved in the construction of carbon skeletons of cofactors and natural products. Kenichi Yokoyama, et al. Nat Prod Rep. 2018 Jul 18;35(7):660-694. PMC6051890, F20
Pathway figure: Biosynthesis of OXT-A
